# aminotransferase
KEGG ortholog K21337
Symbol: mdpA5

Reactions catalysed:
dTDP-3-methyl-4-oxo-alpha-D-ribopyranose <=> dTDP-madurosamine (R11467)

Pathways:
Polyketide sugar unit biosynthesis (map00523)
Biosynthesis of secondary metabolites (map01110)

Cross-references:
COG: COG0399

References:
Van Lanen SG et al. Characterization of the maduropeptin biosynthetic gene cluster from Actinomadura madurae ATCC 39144 supporting a unifying paradigm for enediyne biosynthesis. J Am Chem Soc 129:13082-94 (2007) doi:10.1021/ja073275o
